Organism: Synechocystis sp. (strain ATCC 27184 / PCC 6803 / Kazusa)

Sub-pathway: D-ribose 5-phosphate from D-ribulose 5-phosphate (non-oxidative stage)
Step 1 of 1: Ribose-5-phosphate isomerase A, gene rpiA (slr0194), UniProt Q55766, EC 5.3.1.6
  aldehydo-D-ribose 5-phosphate = D-ribulose 5-phosphate [RHEA:14657]
  Evidence for the pathway: by sequence model

Sub-pathway: D-glyceraldehyde 3-phosphate and beta-D-fructose 6-phosphate from D-ribose 5-phosphate and D-xylulose 5-phosphate (non-oxidative stage)
Step 2 of 3: Transaldolase, gene tal (slr1793), UniProt P72797, EC 2.2.1.2
  D-sedoheptulose 7-phosphate + D-glyceraldehyde 3-phosphate = D-erythrose 4-phosphate + beta-D-fructose 6-phosphate [RHEA:17053]
  Location: Cytoplasm
  Function: Transaldolase involved in the non-oxidative phase in the pentose phosphate pathway. Catalyzes the reversible conversion of sedoheptulose-7-phosphate and D-glyceraldehyde 3-phosphate into erythrose-4-phosphate and beta-D-fructose 6-phosphate. Transaldolase is important for the balance of metabolites in the pentose-phosphate pathway.
  Evidence for the pathway: by sequence model

Sub-pathway: D-ribulose 5-phosphate from D-glucose 6-phosphate (oxidative stage)
Step 1 of 3: Glucose-6-phosphate 1-dehydrogenase, gene zwf (slr1843), UniProt P73411, EC 1.1.1.49
  D-glucose 6-phosphate + NADP(+) = 6-phospho-D-glucono-1,5-lactone + NADPH + H(+) [RHEA:15841]
  Function: Catalyzes the oxidation of glucose 6-phosphate to 6-phosphogluconolactone.
  Evidence for the pathway: by sequence model
Step 2 of 3: 6-phosphogluconolactonase, gene pgl (sll1479), UniProt P74618, EC 3.1.1.31
  6-phospho-D-glucono-1,5-lactone + H2O = 6-phospho-D-gluconate + H(+) [RHEA:12556]
  Function: Hydrolysis of 6-phosphogluconolactone to 6-phosphogluconate.
Step 3 of 3: 6-phosphogluconate dehydrogenase, decarboxylating, gene gnd (sll0329), UniProt P52208, EC 1.1.1.44
  6-phospho-D-gluconate + NADP(+) = D-ribulose 5-phosphate + CO2 + NADPH [RHEA:10116]
  Evidence for the pathway: by similarity

Pathway: pentose phosphate pathway (carbohydrate degradation) in Synechocystis sp. (strain ATCC 27184 / PCC 6803 / Kazusa).
